Reaction: 7,2'-dihydroxy-4'-methoxy-isoflavanol-quinonemethide-intermediate-1 = 7,2'-dihydroxy-4'-methoxy-isoflavanol-quinonemethide-intermediate-2
Not balanced or not checked.

The same reaction in each source database:
- ModelSEED: 7,2'-dihydroxy-4'-methoxy-isoflavanol-quinonemethide-intermediate-1 = 7,2'-dihydroxy-4'-methoxy-isoflavanol-quinonemethide-intermediate-2

Names: RXN-4423.c

Source identifiers: ModelSEED rxn28292
MetaNetX MNXR178251
